Data on one enzyme class from the literature (BRENDA)
Reaction: 2,3-Dihydroxybenzoate = catechol + CO2

Natural substrates and products:
- 2,3-Dihydroxybenzoate -> ? (enzyme is involved in the biosynthesis of catechol); Aspergillus niger [Subba Rao 1967]
- 2,3-Dihydroxybenzoate -> ? (enzyme is involved in the catabolism of Trp, induced by both L-Trp and salicylate); Cutaneotrichosporon cutaneum [Anderson 1981]
- 2,3-Dihydroxybenzoate -> ? (enzyme is involved in the pathway for the biodegradation of indole, enzyme is induced by indole); Aspergillus niger [Kamath 1990]
- 2,3-Dihydroxybenzoate -> ? (induced to over 6times its basal level by the addition of 0.1% Trp); Sclerocleista ornata [Spiegelman 1975]

Substrates and products:
- enzyme catalyzes the decarboxylation of various substituted salicylic acids with different groups at varied positions except 5-position and the carboxylation of phenol and the substituted phenols; Fusarium odoratissimum NRRL 54006 [Zhang 2018]
- no substrate: 2,4-dihydroxybenzoate; Klebsiella pneumoniae [Sun 2014]
- 2,3,5-Trihydroxybenzoate -> 1,2,4-Trihydroxybenzene + CO2 (18% of the activity with 2,3-dihydroxybenzoate); Cutaneotrichosporon cutaneum [Anderson 1981]
- 2,3-Dihydroxybenzoate -> Catechol + CO2; Aspergillus niger, Cutaneotrichosporon cutaneum, Aspergillus nidulans, Colletotrichum gloeosporioides, Trichoderma viride, Aspergillus niger UBC814, Sclerocleista ornata, Aspergillus oryzae, Klebsiella pneumoniae [Kamath 1987, Anderson 1981, Ramachandran 1979, Subba Rao 1970, Subba Rao 1967, Spiegelman 1975, Santha 1996, Kamath 1989, Santha 1995, Kamath 1990, Sun 2014]
- 2,3-Dihydroxybenzoate <=> Catechol + CO2; Fusarium odoratissimum NRRL 54006 [Zhang 2018]
- 2,4-dihydroxybenzoate -> 3-hydroxyphenol + CO2; Klebsiella pneumoniae [Sun 2014]
- 2,5-dihydroxybenzoate -> 4-hydroxyphenol + CO2; Klebsiella pneumoniae [Sun 2014]
- 3-fluoro-2-hydroxybenzoate <=> 2-fluorophenol + CO2; Fusarium odoratissimum NRRL 54006 [Zhang 2018]
- 3-methoxy-6-hydroxybenzoate <=> 3-methoxyphenol + CO2; Fusarium odoratissimum NRRL 54006 [Zhang 2018]
- 3-methoxyphenol + CO2 -> 3-methoxy-6-hydroxybenzoate; Fusarium odoratissimum NRRL 54006 [Zhang 2018]
- catechol + CO2 <=> 2,3-dihydroxybenzoate; Fusarium odoratissimum NRRL 54006 [Zhang 2018]
- salicylic acid -> phenol + CO2; Klebsiella pneumoniae [Sun 2014]

Cofactors:
- no cofactor required; Klebsiella pneumoniae [Sun 2014]
- the enzyme does not contain a prosthetic group; Aspergillus niger [Subba Rao 1967]

Inhibitors (-):
- no inhibition by 4-hydroxybenzoate; Aspergillus niger [Kamath 1987]
- not inhibitory: EDTA; Fusarium odoratissimum NRRL 54006 [Zhang 2018]
- 2,3,4-Trihydroxybenzoate; Aspergillus niger, Aspergillus oryzae [Subba Rao 1967, Santha 1996]
- 2,3-Dihydroxybenzaldehyde; Aspergillus niger [Kamath 1987]
- 2,3-Dimercaptopropanol; Aspergillus niger [Subba Rao 1967]
- 2,4-Dihydroxybenzoate; Aspergillus niger, Aspergillus oryzae [Kamath 1987, Santha 1996]
- 2,4-Dihydroxybenzoate (competitive); Aspergillus niger [Subba Rao 1970, Subba Rao 1967]
- 2,5-Dihydroxybenzoate; Aspergillus oryzae [Santha 1996]
- 2,6-dihydroxybenzoate; Aspergillus oryzae [Santha 1996]
- 2-Hydroxybenzoate; Aspergillus oryzae [Santha 1996]
- 3,4-dihydroxybenzoate (weak); Aspergillus niger, Aspergillus oryzae [Kamath 1987, Santha 1996]
- 3-Hydroxyanthranilate; Aspergillus niger [Kamath 1987, Subba Rao 1967]
- 3-hydroxybenzoate; Aspergillus oryzae [Santha 1996]
- 3-hydroxybenzoate (weak); Aspergillus niger [Kamath 1987]
- Ag+; Aspergillus niger [Subba Rao 1970]
- AgNO3; Aspergillus niger [Subba Rao 1967]
- anthranilate; Aspergillus niger [Kamath 1987]
- benzoate (weak); Aspergillus niger, Aspergillus oryzae [Kamath 1987, Santha 1996]
- catechol (competitive); Aspergillus oryzae [Santha 1996]
- Cd2+ (partial); Aspergillus niger [Subba Rao 1970]
- CdCl2; Aspergillus niger [Subba Rao 1967]
- Cu2+ (partial); Aspergillus niger [Subba Rao 1970]
- CuSO4; Aspergillus niger [Subba Rao 1967]
- cysteine; Aspergillus niger [Subba Rao 1967]
- diethyldicarbonate; Aspergillus niger [Kamath 1989]
- diethyldicarbonate (substrate analogues protect); Aspergillus oryzae [Santha 1996]
- Fe2+ (partial); Aspergillus niger [Subba Rao 1970]
- Fe3+ (partial); Aspergillus niger [Subba Rao 1970]
- FeCl3; Aspergillus niger [Subba Rao 1967]
- FeSO4; Aspergillus niger [Subba Rao 1967]
- Hg2+; Aspergillus niger [Subba Rao 1970]
- HgCl2; Aspergillus niger [Subba Rao 1967]
- iodoacetate; Aspergillus niger [Subba Rao 1967]
- Mercapotoethanol (weak); Aspergillus niger [Subba Rao 1967]
- N-bromosuccinimide; Aspergillus niger [Kamath 1989]
- NaBH4 (irreversible); Aspergillus niger [Ramachandran 1979]
- NaCN; Aspergillus niger [Ramachandran 1979]
- NEM; Aspergillus oryzae, Aspergillus niger [Santha 1996, Kamath 1989]
- NEM (prevented in presence of salicylate); Aspergillus niger [Santha 1995]
- NEM (weak); Aspergillus niger [Subba Rao 1967]
- o-phenanthroline (1 mM, 50% inactivation); Aspergillus niger [Subba Rao 1970, Subba Rao 1967]
- PCMB; Aspergillus niger [Subba Rao 1970, Subba Rao 1967]
- reduced glutathione; Aspergillus niger [Subba Rao 1967]
- salicylate; Aspergillus niger, Aspergillus oryzae [Kamath 1987, Santha 1996]
- salicylate (competitive); Aspergillus niger [Subba Rao 1970, Subba Rao 1967]

KM:
- 0.037 mM for 2,3-Dihydroxybenzoate; Cutaneotrichosporon cutaneum [Anderson 1981]
- 0.3 mM for 2,3-Dihydroxybenzoate; Aspergillus niger [Subba Rao 1967]
- 0.34 mM for 2,3-Dihydroxybenzoate; Aspergillus niger [Kamath 1987]
- 0.42 mM for 2,3-Dihydroxybenzoate; Aspergillus oryzae [Santha 1996]
- 1.42 mM for 2,3-Dihydroxybenzoate (pH 5.0, 30°C); Klebsiella pneumoniae [Sun 2014]
- 24.9 mM for catechol (pH 6.0, 40°C); Fusarium odoratissimum NRRL 54006 [Zhang 2018]
- 8.2 mM for 2,3-Dihydroxybenzoate (pH 6.0, 40°C); Fusarium odoratissimum NRRL 54006 [Zhang 2018]

kcat:
- 0.065 s-1 for 2,3-Dihydroxybenzoate (pH 5.0, 30°C); Klebsiella pneumoniae [Sun 2014]
- 0.78 s-1 for catechol (pH 6.0, 40°C); Fusarium odoratissimum NRRL 54006 [Zhang 2018]
- 27.17 s-1 for 2,3-Dihydroxybenzoate (pH 6.0, 40°C); Fusarium odoratissimum NRRL 54006 [Zhang 2018]

kcat/KM:
- 0.031 mM-1 s-1 for catechol (pH 6.0, 40°C); Fusarium odoratissimum NRRL 54006 [Zhang 2018]
- 3.38 mM-1 s-1 for 2,3-Dihydroxybenzoate (pH 6.0, 40°C); Fusarium odoratissimum NRRL 54006 [Zhang 2018]

Specific activity:
- 14.5 µmol/min/mg; Cutaneotrichosporon cutaneum [Anderson 1981]
- 15.9 µmol/min/mg; Aspergillus niger [Kamath 1987]
- 22 µmol/min/mg; Aspergillus niger [Subba Rao 1970, Subba Rao 1967]
- 3.7 µmol/min/mg; Aspergillus niger [Ramachandran 1979]
- 5.2 µmol/min/mg; Aspergillus oryzae [Santha 1996]

Source tissue:
- mycelium; Aspergillus niger [Ramachandran 1979]
- mycelium (with increasing mycelial age, the basal enzyme activity level remains relatively unchanged, while the level to which the enzyme could be induced decreases significantly); Sclerocleista ornata [Spiegelman 1975]

Subunits:
- x * 38000, SDS-PAGE; Aspergillus oryzae [Santha 1996]
- x * 38000, SDS-PAGE, x * 38400, calculated from sequence, recombinant protein with His-tag; Klebsiella pneumoniae [Sun 2014]
- dimer (2 * 36500, SDS-PAGE); Cutaneotrichosporon cutaneum [Anderson 1981]
- tetramer (4 * 28000, SDS-PAGE); Aspergillus niger [Kamath 1987]
- tetramer (4 * 39000, SDS-PAGE); Fusarium odoratissimum NRRL 54006 [Zhang 2018]

Molecular weight:
- 120000 Da (gel filtration); Aspergillus niger [Kamath 1987]
- 130000 Da (gel filtration); Aspergillus oryzae [Santha 1996]
- 143600 Da (gel filtration); Fusarium odoratissimum NRRL 54006 [Zhang 2018]
- 150000 Da (gel filtration); Aspergillus niger [Ramachandran 1979]
- 28000 Da (4 * 28000, SDS-PAGE); Aspergillus niger [Kamath 1987]
- 36500 Da (2 * 36500, SDS-PAGE); Cutaneotrichosporon cutaneum [Anderson 1981]
- 38000 Da (x * 38000, SDS-PAGE); Aspergillus oryzae [Santha 1996]
- 66100 Da (gel filtration); Cutaneotrichosporon cutaneum [Anderson 1981]

pH optimum:
- 5; Klebsiella pneumoniae [Sun 2014]
- 5.2; Aspergillus niger [Kamath 1987, Ramachandran 1979, Subba Rao 1970, Subba Rao 1967]
- 6; Fusarium odoratissimum NRRL 54006 [Zhang 2018]
- 7.7; Cutaneotrichosporon cutaneum [Anderson 1981]

pH range:
- 4.5-7 (pH 4.5: about 35% of maximal activity, pH 7.0: about 30% of maximal activity); Aspergillus niger [Subba Rao 1967]
- 6-9.7 (about 50% of maximal activity at pH 6.0 and at pH 9.7); Cutaneotrichosporon cutaneum [Anderson 1981]

Temperature optimum:
- 30 °C; Klebsiella pneumoniae [Sun 2014]
- 42 °C; Aspergillus niger [Ramachandran 1979, Subba Rao 1970, Subba Rao 1967]
- 50 °C; Fusarium odoratissimum NRRL 54006 [Zhang 2018]

Thermal stability:
- 40 °C (stable up to); Fusarium odoratissimum NRRL 54006 [Zhang 2018]
- 50 °C (2 h, 45% residual decarboxylase activity, 40% residual carboxylase activity); Fusarium odoratissimum NRRL 54006 [Zhang 2018]

Storage:
- -20°C, stable for about 2 weeks; Aspergillus niger [Ramachandran 1979, Subba Rao 1970]

Cloning:
- expression in Escherichia coli; Klebsiella pneumoniae, Fusarium odoratissimum NRRL 54006 [Sun 2014, Zhang 2018]

Application:
- synthesis (construction of an artificial pathway for muconic acid production in Escherichia coli by connecting 2,3-dihydroxybenzoic acid biosynthesis with its degradation pathway. Overexpression of entCBA and the key enzymes in the shikimate pathway leads to the production of 900 mg/l of 2,3-dihydroxybenzoic acid. Expression of 2,3-dihydroxybenzoic acid decarboxylase coupled with catechol 1,2-dioxygenase achieves the conversion of 2,3-dihydroxybenzoic acid into muconic acid. Assembly of the total pathway results in the de novo production of muconic acid up to 480 mg/l); Klebsiella pneumoniae [Sun 2014]
- synthesis (development of an artificial pathway in Escherichia coli for the biosynthesis of muconic acid. Expression of 2,3-dihydroxybenzoate decarboxylase and catechol 1,2-dioxygenase and metabolic optimization by increasing the flux from chorismate through the enterobactin biosynthesis pathway and by regulating the shikimate pathway leads to synthesis of 605.18 mg/l of muconic acid from glucose in a shaking flask culture); Klebsiella pneumoniae [Wang 2015]

Enzyme: EC 4.1.1.46: o-pyrocatechuate decarboxylase.
Class: Lyases > Carbon-carbon lyases > Carboxy-lyases
Synonyms: Decarboxylase, o-pyrocatechuate, 2,3-Dihydroxybenzoic acid decarboxylase, DHBA decarboxylase, o-Pyrocatechuic acid carboxy-lyase, DHBD, 2,3-DHBA decarboxylase, FOIG_04675
KEGG pathways: Aminobenzoate degradation; Benzoate degradation; Microbial metabolism in diverse environments; Tyrosine metabolism
MetaCyc pathways: salicylate degradation III
Protein:
- Aspergillus niger, Cutaneotrichosporon cutaneum, Aspergillus nidulans, Aspergillus niger UBC814, Colletotrichum gloeosporioides, Trichoderma viride, Sclerocleista ornata, Aspergillus oryzae, Klebsiella pneumoniae, Klebsiella pneumoniae CICIM B7001 [Kamath 1987, Anderson 1981, Ramachandran 1979, Subba Rao 1970, Subba Rao 1967, Spiegelman 1975, Santha 1996, Kamath 1989, Santha 1995, Kamath 1990, Sun 2014, Wang 2015]
- X0JT48; Fusarium odoratissimum NRRL 54006 [Zhang 2018]
Names used:
- FOIG_04675; Fusarium odoratissimum NRRL 54006 [Zhang 2018]

References:
[Kamath 1987] Kamath, A.V.; Dasgupta, D.; Vaidyanathan, C.S. Enzyme-catalysed non-oxidative decarboxylation of aromatic acids. I. Piurification and spectroscopic properties of 2,3-dihydroxybenzoic acid decarboxylase from Aspergillus niger (1987), Biochem. Biophys. Res. Commun., 145, 586-595.
[Anderson 1981] Anderson, J.J.; Dagley, S. Catabolism of tryptophan, anthranilate, and 2,3-dihydroxybenzoate in Trichosporon cutaneum (1981), J. Bacteriol., 146, 291-297.
[Ramachandran 1979] Ramachandran, A.; Subramanian, V.; Sugumaran, M.; Vaidyanathan, C.S. Purification and properties of pyrocatechuate decarboxylase from Aspergillus niger (1979), FEMS Microbiol. Lett., 5, 421-425.
[Subba Rao 1970] Subba Rao, P.V.; Moore, K.; Towers, G.H.N. o-Pyrocatechuic acid carboxy-lyase (Aspergillus niger) (1970), Methods Enzymol., 17A, 514-518.
[Subba Rao 1967] Subba Rao, P.V.; Moore, K.; Towers, G.H.N. o-Pyrocatechuic acid carboxy-lyase from Aspergillus niger (1967), Arch. Biochem. Biophys., 122, 466-473.
[Spiegelman 1975] Spiegelman, B.M.; Coursen, B.W. Age-related changes associated with the induction of o-pyrocatechuic acid carboxylase in Aspergillus ornatus (1975), Arch. Microbiol., 104, 33-37.
[Santha 1996] Santha, R.; Rao, N.A.; Vaidyanathan, C.S. Identification of the active-site peptide of 2,3-dihydroxybenzoic acid decarboxylase from Aspergillus oryzae (1996), Biochim. Biophys. Acta, 1293, 191-200.
[Kamath 1989] Kamath, A.V.; Rao, N.A.; Vaidyanathan, C.S. Enzyme catalysed non-oxidative decarboxylation of aromatic acids. II. Identification of active site residues of 2,3-dihydroxybenzoic acid decarboxylase from Aspergillus niger (1989), Biochem. Biophys. Res. Commun., 165, 20-26.
[Santha 1995] Santha, R.; Savithri, H.S.; Rao, N.A.; Vaidyanathan, C.S. 2,3-Dihydroxybenzoic acid decarboxylase from Aspergillus niger. A novel decarboxylase (1995), Eur. J. Biochem., 230, 104-110.
[Kamath 1990] Kamath, A.V.; Vaidyanathan, C.S. New pathway for the biodegradation of indole in Aspergillus niger (1990), Appl. Environ. Microbiol., 56, 275-280.
[Sun 2014] Sun, X.; Lin, Y.; Yuan, Q.; Yan, Y. Biological production of muconic acid via a prokaryotic 2,3-dihydroxybenzoic acid decarboxylase (2014), ChemSusChem, 7, 2478-2481 .
[Zhang 2018] Zhang, X.; Ren, J.; Yao, P.; Gong, R.; Wang, M.; Wu, Q.; Zhu, D. Biochemical characterization and substrate profiling of a reversible 2,3-dihydroxybenzoic acid decarboxylase for biocatalytic Kolbe-Schmitt reaction (2018), Enzyme Microb. Technol., 113, 37-43 .
[Wang 2015] Wang, J.; Zheng, P. Muconic acid production from glucose using enterobactin precursors in Escherichia coli (2015), J. Ind. Microbiol. Biotechnol., 42, 701-709 .